Tricarboxylic acid cycle in Gluconobacter oxydans (strain 621H) (Gluconobacter suboxydans)

Class: Carbohydrate metabolism

Sub-pathway: oxaloacetate from (S)-malate (quinone route)
Step 1 of 1: Probable malate:quinone oxidoreductase, gene mqo (GOX2070), UniProt Q5FP90, EC 1.1.5.4
  (S)-malate + a quinone = a quinol + oxaloacetate [RHEA:46012]
  Cofactors: FAD
  Evidence for the pathway: by sequence model
